Organism: Homo sapiens

Regulation collected from pathway and interaction resources:
- AURKB (Aurora kinase B) activates [this gene product] [PhosphoSite, RLIMS-P, SIGNOR, iPTMnet; PMID 23940115, 28992084, 31881080, 25512391]
- AURKA (Aurora kinase A) activates [this gene product] [PhosphoSite, SIGNOR; PMID 30576375, 31881080]
- CDK1 (Cyclin-dependent kinase 1) activates [this gene product] [PhosphoSite, REACH, SIGNOR, Sparser, iPTMnet; PMID 29771379, 30576375]
- ANAPC1+ANAPC10+ANAPC11+ANAPC13+ANAPC2+ANAPC4+ANAPC5+ANAPC7+CDC16+CDC23+CDC26+CDC27 complex inhibits [this gene product] [SIGNOR; PMID 24510915]
- CCNB1+CDK1 complex activates [this gene product] [SIGNOR; PMID 29771379]
- PRKAA1 (5'-AMP-activated protein kinase catalytic subunit alpha-1) activates [this gene product] [PhosphoSite, SIGNOR; PMID 28992084]
- hsa-miR-516b-5p targets the mRNA of [this gene product] [miRTarBase; PMID 32401659]
- Phosphorylation at Thr799 by AURKB [PhosphoSite, RLIMS-P, SIGNOR; PMID 23940115, 25512391, 28992084]; AURKA [PhosphoSite, SIGNOR; PMID 31881080]
- Phosphorylation at Ser801 by PRKAA1 [PhosphoSite, SIGNOR; PMID 28992084]; AURKB [PhosphoSite]
- Phosphorylation at Thr1161 by CDK1 [PhosphoSite, SIGNOR; PMID 29771379]; CCNB1 [PhosphoSite, SIGNOR; PMID 29771379]
- Binding partners, no direction known: HMG20B [HPRD, Lit-BM-17; PMID 12809554]; PPP2R5C [ELM, HINT; PMID 27453045, 32195664]

Intercellular roles and location: intracellular

Target: KIF4A
Identifier: O95239
Protein name: Chromosome-associated kinesin KIF4A